MNXR112148: 2-(3'-methylthio)butylmalate hydroxymutase

Reaction: 2-(4'-Methylthio)butylmalic acid = 3-(4'-Methylthio)butylmalic acid
Mass and charge balanced.
EC numbers: 4.2.1.170 (2-(omega-methylthio)alkylmalate dehydratase); 5.4.4.-

The same reaction in each source database:
- KEGG R08628 (2-(3'-methylthio)butylmalate hydroxymutase): 2-(4'-Methylthio)butylmalic acid <=> 3-(4'-Methylthio)butylmalic acid
- MetaCyc RXNQT-4167: 2-[(4'-methylsulfanyl)butyl]malate => 3-[(4'-methylsulfanyl)butyl]malate
- ModelSEED rxn14059 (2-(3'-methylthio)butylmalate hydroxymutase; R08628): 2-(4'-Methylthio)butylmalate = 3-(4'-Methylthio)butylmalate
